RPS26P21 (Homo sapiens): relations recorded in Comparative Toxicogenomics Database

RPS26P21 is affected by S-(1,2-dichlorovinyl)-L-cysteine [PMID 35811015]; lipopolysaccharide [PMID 35811015].